vdac3 (ZFIN:ZDB-GENE-040426-2380)
Organism: Danio rerio
Type: Gene Ontology causal activity model

Annotated activities:
- vdac3 acts causally upstream of or within fin regeneration [expression pattern: PMID 22278371]